# CORO1B (coronin 1B)

Organism: Homo sapiens
Source: PhosphoSitePlus regulatory sites

Modified sites with a known effect (1):
- S2 phosphorylation: ______MsFRKVVRQ | function: molecular association, regulation | process: cell motility, induced; cytoskeletal reorganization | protein binding: SMTNL2 (induced); SSH1 (induced); ARPC4 (disrupted); ARPC2 (disrupted); FKBPL (induced); ARPC2 (induced) | PMID 16027158; 22619279; 25800056; 27592029; 33275893

Protein type: Actin-binding; Motility/polarity/chemotaxis
UniProt: Q9BR76
